RHEA:45004: 2,6-dimethylheptanoyl-CoA + (R)-carnitine = O-2,6-dimethylheptanoyl-(R)-carnitine + CoA

Left side:
- 2,6-dimethylheptanoyl-CoA [2,6-dimethylheptanoyl-CoA(4−)]: CHEBI:84847; formula C30H48N7O17P3S, charge -4; SMILES CC(C)CCCC(C)C(=O)SCCNC(=O)CCNC(=O)[C@H](O)C(C)(C)COP(=O)([O-])OP(=O)([O-])OC[C@H]1O[C@@H](n2cnc3c(N)ncnc32)[C@H](O)[C@@H]1OP(=O)([O-])[O-]
- (R)-carnitine: CHEBI:16347; formula C7H15NO3, charge 0; SMILES C[N+](C)(C)C[C@H](O)CC(=O)[O-]
Right side:
- O-2,6-dimethylheptanoyl-(R)-carnitine [(R)-2,6-dimethylheptanoylcarnitine]: CHEBI:84843; formula C16H31NO4, charge 0; SMILES CC(C)CCCC(C)C(=O)O[C@H](CC(=O)[O-])C[N+](C)(C)C
- CoA [coenzyme A(4−)]: CHEBI:57287; formula C21H32N7O16P3S, charge -4; SMILES CC(C)(COP(=O)([O-])OP(=O)([O-])OC[C@H]1O[C@@H](n2cnc3c(N)ncnc32)[C@H](O)[C@@H]1OP(=O)([O-])[O-])[C@@H](O)C(=O)NCCC(=O)NCCS
Reaction SMILES (left to right): CC(C)CCCC(C)C(=O)SCCNC(=O)CCNC(=O)[C@H](O)C(C)(C)COP(=O)([O-])OP(=O)([O-])OC[C@H]1O[C@@H](N2C=NC3=C2N=CN=C3N)[C@H](O)[C@@H]1OP(=O)([O-])[O-].C[N+](C)(C)C[C@H](O)CC(=O)[O-]>>CC(C)CCCC(C)C(=O)O[C@H](CC(=O)[O-])C[N+](C)(C)C.CC(C)(COP(=O)([O-])OP(=O)([O-])OC[C@H]1O[C@@H](N2C=NC3=C2N=CN=C3N)[C@H](O)[C@@H]1OP(=O)([O-])[O-])[C@@H](O)C(=O)NCCC(=O)NCCS
Status: approved, chemically balanced.
Specific form of: (R)-carnitine + an acyl-CoA = an O-acyl-(R)-carnitine + CoA (RHEA:45068); a fatty acyl-CoA + (R)-carnitine = a fatty acyl-L-carnitine + CoA (RHEA:78751)

Enzymes curated in Swiss-Prot (4 proteins, 4 organisms):
- Homo sapiens (Human): CRAT, Carnitine O-acetyltransferase (P43155; physiological direction left-to-right; experimental; PMID:23485643)
- Columba livia (Rock dove): CRAT, Carnitine O-acetyltransferase (P52826; physiological direction left-to-right; by similarity)
- Mus musculus (Mouse): Crat, Carnitine O-acetyltransferase (P47934; physiological direction left-to-right; by similarity)
- Rattus norvegicus (Rat): Crat, Carnitine O-acetyltransferase (Q704S8; physiological direction left-to-right; by similarity)

Literature: PMID:23485643
